Ortholog: DNA fragmentation factor, 45 kD, alpha subunit
KEGG ortholog K02310
Symbol: DFFA, DFF45

[Pathways]
* Apoptosis (map04210)

[Genes in model organisms]
* Homo sapiens (human): DFFA
* Mus musculus (house mouse): Dffa
* Rattus norvegicus (rat): Dffa
* Danio rerio (zebrafish): dffa

[Cross-references]
* GO: 0004537

[References]
* Enari M et al. A caspase-activated DNase that degrades DNA during apoptosis, and its inhibitor ICAD. Nature 391:43-50 (1998) PMID:9422506
